Pregnenolone signalling
Organism: Homo sapiens
Source: CellChatDB v2

Ligand -> receptor pairs (+ joins subunits):
- Pregnenolone (made or released through CYP11A1+FDX2+FDX1+FDXR) -> NR1I2 (non-protein signaling)

Ligand-side genes: CYP11A1 (Cholesterol side-chain cleavage enzyme, mitochondrial); FDX1 (Adrenodoxin, mitochondrial); FDX2 (Ferredoxin-2, mitochondrial); FDXR (NADPH:adrenodoxin oxidoreductase, mitochondrial)
Receptor genes: NR1I2 (Nuclear receptor subfamily 1 group I member 2)